Relations of Homo sapiens MKRN9P in Comparative Toxicogenomics Database, through Pathway Commons

MKRN9P is affected by tebuconazole [PMID 30458266].